Reaction: (+/-)-5-[(tert-butylamino)-2'-hydroxypropoxyl]-1,2,3,4-tetrahydro-1-naphthol:NADP+ oxidoreductase
KEGG reaction R04623

Equation
(+/-)-5-[(tert-Butylamino)-2'-hydroxypropoxy]-1,2,3,4-tetrahydro-1-naphthol + NADP+ <=> (+/-)-5-[(tert-Butylamino)-2'-hydroxypropoxy]-3,4-dihydro-1(2H)-naphthalenone + NADPH + H+

Compounds
NADPH (C00005, C21H30N7O17P3)
NADP+ (C00006, C21H29N7O17P3)
H+ (C00080, H)
(+/-)-5-[(tert-Butylamino)-2'-hydroxypropoxy]-1,2,3,4-tetrahydro-1-naphthol (C04875, C17H27NO3)
(+/-)-5-[(tert-Butylamino)-2'-hydroxypropoxy]-3,4-dihydro-1(2H)-naphthalenone (C04883, C17H25NO3)

Substrate-product pairs
NADPH / NADP+ (RC00001)
(+/-)-5-[(tert-Butylamino)-2'-hydroxypropoxy]-1,2,3,4-tetrahydro-1-naphthol / (+/-)-5-[(tert-Butylamino)-2'-hydroxypropoxy]-3,4-dihydro-1(2H)-naphthalenone (RC00234)

Enzymes
dihydrobunolol dehydrogenase (EC 1.1.1.160)

Cross-references
RHEA: 15928
